Organism: Staphylococcus aureus (strain USA300)

Sub-pathway: betaine aldehyde from choline (cytochrome c reductase route)
Step 1 of 1: Oxygen-dependent choline dehydrogenase, gene betA (SAUSA300_2545), UniProt Q2FDP9, EC 1.1.99.1, 1.2.1.8
  choline + A = betaine aldehyde + AH2 [RHEA:17433]
  betaine aldehyde + NAD(+) + H2O = glycine betaine + NADH + 2 H(+) [RHEA:15305]
  Cofactors: FAD
  Function: Involved in the biosynthesis of the osmoprotectant glycine betaine. Catalyzes the oxidation of choline to betaine aldehyde and betaine aldehyde to glycine betaine at the same rate.
  Evidence for the pathway: by sequence model

Pathway: betaine biosynthesis via choline pathway (amine and polyamine biosynthesis) in Staphylococcus aureus (strain USA300).
